One subsystem of iUMN146_1321, a genome-scale metabolic model of Escherichia coli UM146: 46 reactions and 24 genes.

- 1,4-alpha-D-glucan [extracellular space] => 1,4-alpha-D-glucan [periplasm]. 1,4-alpha-D-glucan transport via diffusion (extracellular to periplasm) irreversible (EC 2.4.1.161), encoded by lamB. MetaNetX MNXR94694.
- N-Acetylneuraminate [extracellular space] <=> N-Acetylneuraminate [periplasm]. N-acetylneuraminate transport via diffusion (extracellular to periplasm), encoded by UM146_22240 or UM146_12900 or UM146_05725. Rhea 28994, 28993; MetaNetX MNXR95292.
- Adenosine [extracellular space] <=> Adenosine [periplasm]. Adenosine transport via diffusion (extracellular to periplasm), encoded by UM146_15305. MetaNetX MNXR95460.
- Adenosylcobalamin [extracellular space] + H+ [periplasm] => Adenosylcobalamin [periplasm] + H+ [cytosol]. Adenosylcobalimin transport via ton system (extermal), encoded by btuB and (UM146_10810 and UM146_01340 and UM146_01335). MetaNetX MNXR95472.
- Aerobactin minus Fe3 [periplasm] + H+ [periplasm] => Aerobactin minus Fe3 [extracellular space] + H+ [cytosol]. Aerobactin secretion (to extracellular), no gene assigned. MetaNetX MNXR95929.
- Aerobactin [extracellular space] + H+ [periplasm] => Aerobactin [periplasm] + H+ [cytosol]. Aerobactin transport via ton system (extracellular), no gene assigned. MetaNetX MNXR95930.
- Cob(I)alamin [extracellular space] + H+ [periplasm] => Cob(I)alamin [periplasm] + H+ [cytosol]. Cob(1)alamin transport via ton system (extermal), encoded by btuB and (UM146_10810 and UM146_01340 and UM146_01335). MetaNetX MNXR96472.
- Chloramphenicol [periplasm] + H+ [periplasm] => Chloramphenicol [extracellular space] + H+ [cytosol]. Chloramphenicol transport via TolC system, encoded by UM146_15045 and UM146_04320 and tolC. MetaNetX MNXR96809.
- Coprogen [extracellular space] + H+ [periplasm] => Coprogen [periplasm] + H+ [cytosol]. Coprogen transport via ton system (extracellular), encoded by UM146_11815 and (UM146_10810 and UM146_01340 and UM146_01335). MetaNetX MNXR96875.
- Cobinamide [extracellular space] + H+ [periplasm] => Cobinamide [periplasm] + H+ [cytosol]. Cobinamide transport via ton system (extermal), encoded by btuB and (UM146_10810 and UM146_01340 and UM146_01335). MetaNetX MNXR96468.
- Cu+ [cytosol] + H+ [extracellular space] => Cu+ [extracellular space] + H+ [cytosol]. Copper transport out via proton antiport, encoded by UM146_14655 and UM146_14650 and UM146_14645 and UM146_14640. MetaNetX MNXR96953.
- Deoxycytidine [extracellular space] <=> Deoxycytidine [periplasm]. Deoxycytidine transport via diffusion (extracellular to periplasm), encoded by UM146_15305. MetaNetX MNXR97208.
- Dodecanoate (n-C12:0) [extracellular space] => Dodecanoate (n-C12:0) [periplasm]. Fatty acid (dodecanoate) transport via facilitated irreversible diffusion (extracellular to periplasm), encoded by UM146_05095. MetaNetX MNXR97211.
- Deoxyadenosine [extracellular space] <=> Deoxyadenosine [periplasm]. Deoxyadenosine transport via diffusion (extracellular to periplasm), encoded by UM146_15305. MetaNetX MNXR97081.
- Doxorubicin [periplasm] + H+ [periplasm] => Doxorubicin [extracellular space] + H+ [cytosol]. Doxorubicin transport via TolC system, encoded by UM146_15045 and UM146_04320 and tolC. MetaNetX MNXR97761.
- Deoxyuridine [extracellular space] <=> Deoxyuridine [periplasm]. Deoxyuridine transport via diffusion (extracellular to periplasm), encoded by UM146_15305. MetaNetX MNXR97819.
- Ferric 2,3-dihydroxybenzoylserine [extracellular space] + H+ [periplasm] => Ferric 2,3-dihydroxybenzoylserine [periplasm] + H+ [cytosol]. Ferric 2,3-dihydroxybenzoylserine transport via ton system (extracellular), encoded by (UM146_13620 and (UM146_10810 and UM146_01340 and UM146_01335)) or (UM146_06015 and (UM146_10810 and UM146_01340 and UM146_01335)). MetaNetX MNXR99512.
- Fe(III)hydroxamate [extracellular space] + H+ [periplasm] => Fe(III)hydroxamate [periplasm] + H+ [cytosol]. Fe(III)hydroxamine transport via ton system (extracellular), encoded by UM146_23565 and (UM146_10810 and UM146_01340 and UM146_01335). MetaNetX MNXR99521.
- Ferrichrome [extracellular space] + H+ [periplasm] => Ferrichrome [periplasm] + H+ [cytosol]. Ferrichrome transport via ton system (extracellular), encoded by UM146_23565 and (UM146_10810 and UM146_01340 and UM146_01335). MetaNetX MNXR99537.
- Fe-enterobactin [extracellular space] + H+ [periplasm] => Fe-enterobactin [periplasm] + H+ [cytosol]. Fe-enterobactin transport via ton system (extracellular), encoded by UM146_14590 and (UM146_10810 and UM146_01340 and UM146_01335). MetaNetX MNXR99549.
- Generic ferrioxamine-Fe-III [extracellular space] + H+ [periplasm] => Generic ferrioxamine-Fe-III [periplasm] + H+ [cytosol]. Ferroxamine transport via ton system (extracellular), encoded by UM146_23565 and (UM146_10810 and UM146_01340 and UM146_01335). MetaNetX MNXR143102.
- Fusidic acid [periplasm] + H+ [periplasm] => Fusidic acid [extracellular space] + H+ [cytosol]. Fusidic acid transport via TolC system, encoded by UM146_15045 and UM146_04320 and tolC. MetaNetX MNXR99718.
- D-Glucose [extracellular space] => D-Glucose [periplasm]. Glucose transport via diffusion (extracellular to periplasm), encoded by lamB. MetaNetX MNXR100188.
- Guanine [extracellular space] <=> Guanine [periplasm]. Guanine transport via diffusion (extracellular to periplasm), encoded by UM146_15305. MetaNetX MNXR100465.
- Hexadecanoate (n-C16:0) [extracellular space] => Hexadecanoate (n-C16:0) [periplasm]. Hexadecanoate transport via facilitated irreversible diffusion (extracellular to periplasm), encoded by UM146_05095. Rhea 45257, 45256; MetaNetX MNXR99101.
- Hexadecenoate (n-C16:1) [extracellular space] => Hexadecenoate (n-C16:1) [periplasm]. Hexadecenoate transport via facilitated irreversible diffusion (extracellular to periplasm), encoded by UM146_05095. MetaNetX MNXR99102.
- Inosine [extracellular space] <=> Inosine [periplasm]. Inosine transport via diffusion (extracellular to periplasm), encoded by UM146_15305. MetaNetX MNXR100849.
- Maltohexaose [extracellular space] => Maltohexaose [periplasm]. Maltohexaose transport via diffusion (extracellular to periplasm) irreversible, encoded by lamB. MetaNetX MNXR101354.
- Maltopentaose [extracellular space] => Maltopentaose [periplasm]. MaltopentaoseMaltotriose transport via diffusion (extracellular to periplasm) irreversible, encoded by lamB. MetaNetX MNXR101356.
- Maltotriose [extracellular space] => Maltotriose [periplasm]. Maltotriose transport via diffusion (extracellular to periplasm) irreversible, encoded by lamB. MetaNetX MNXR101359.
- Maltotetraose [extracellular space] => Maltotetraose [periplasm]. MaltotetraoseMaltotriose transport via diffusion (extracellular to periplasm) irreversible, encoded by lamB. MetaNetX MNXR101361.
- Maltose [extracellular space] => Maltose [periplasm]. MaltoseMaltotriose transport via diffusion (extracellular to periplasm) irreversible, encoded by lamB. Rhea 33173, 33172; MetaNetX MNXR101364.
- H+ [periplasm] + Minocycline [periplasm] => H+ [cytosol] + Minocycline [extracellular space]. Minocycline transport via TolC system, encoded by UM146_15045 and UM146_04320 and tolC. MetaNetX MNXR101583.
- Octadecanoate (n-C18:0) [extracellular space] => Octadecanoate (n-C18:0) [periplasm]. Octadecanoate transport via facilitated irreversible diffusion (extracellular to periplasm), encoded by UM146_05095. Rhea 39807, 39808; MetaNetX MNXR99109.
- Octadecenoate (n-C18:1) [extracellular space] => Octadecenoate (n-C18:1) [periplasm]. Octadecenoate (n-C18:1) transport via facilitated irreversible diffusion (extracellular to periplasm), encoded by UM146_05095. Rhea 33658, 33655; MetaNetX MNXR99110.
- Myo-Inositol hexakisphosphate [extracellular space] => Myo-Inositol hexakisphosphate [periplasm]. Myo-inositol phosphate transport via diffusion (extracellular to periplasm), no gene assigned. MetaNetX MNXR101585.
- Protoheme [periplasm] => Protoheme [extracellular space]. Protoheme transport irreversible out via diffusion (periplasm to extracellular), no gene assigned. MetaNetX MNXR102625.
- Tetradecanoate (n-C14:0) [extracellular space] => Tetradecanoate (n-C14:0) [periplasm]. Tetradecanoate transport via facilitated irreversible diffusion (extracellular to periplasm), encoded by UM146_05095. MetaNetX MNXR99092.
- Tetradecenoate (n-C14:1) [extracellular space] => Tetradecenoate (n-C14:1) [periplasm]. Tetradecenoate transport via facilitated irreversible diffusion (extracellular to periplasm), encoded by UM146_05095. MetaNetX MNXR99096.
- H+ [periplasm] + Tetracycline [periplasm] => H+ [cytosol] + Tetracycline [extracellular space]. Tetracycline transport via TolC system, encoded by UM146_15045 and UM146_04320 and tolC. MetaNetX MNXR104977.
- Uridine [extracellular space] <=> Uridine [periplasm]. Uridine transport via diffusion (extracellular to periplasm), encoded by UM146_15305. MetaNetX MNXR105165.
- 4-Hydroxyphenylacetate [extracellular space] <=> 4-Hydroxyphenylacetate [periplasm]. 4-hydroxyphenylacetate transport via diffusion (extracellular to periplasm), encoded by UM146_16010 or UM146_12900 or UM146_10035 or UM146_05725. MetaNetX MNXR95054.
- Novobiocin [extracellular space] <=> Novobiocin [periplasm]. Novobiocin transport via diffusion (extracellular to periplasm), spontaneous (no gene). Rhea 35178, 35176; MetaNetX MNXR102008.
- H+ [periplasm] + Novobiocin [periplasm] => H+ [cytosol] + Novobiocin [extracellular space]. Novobiocin transport via TolC system, encoded by UM146_15045 and UM146_04320 and tolC. MetaNetX MNXR102009.
- Rifampin [extracellular space] <=> Rifampin [periplasm]. Rifampin transport via diffusion (extracellular to periplasm), spontaneous (no gene). Rhea 35234, 35231; MetaNetX MNXR104014.
- H+ [periplasm] + Rifampin [periplasm] => H+ [cytosol] + Rifampin [extracellular space]. Rifampin transport via TolC system, encoded by UM146_15045 and UM146_04320 and tolC. MetaNetX MNXR104015.

Genes: lamB, UM146_22240, UM146_12900, UM146_05725, UM146_15305, btuB, UM146_10810, UM146_01340, UM146_01335, UM146_15045, UM146_04320, tolC, UM146_11815, UM146_14655, UM146_14650, UM146_14645, UM146_14640, UM146_05095, UM146_13620, UM146_06015, UM146_23565, UM146_14590, UM146_16010, UM146_10035

Subsystem: Transport, Outer Membrane